AMOT-MPP5-NF2-PATJ complex
Homo sapiens, CORUM

Results suggest that Merlin, through competitive binding to Angiomotin, releases Rich1 from the Angiomotin-inhibitory complex, allowing Rich1 to inactivate Rac1, ultimately leading to attenuation of Rac1 and Ras-MAPK pathways.

Synonyms: Angiomotin-Merlin-PALS1-PATJ complex
Functions: negative regulation of MAPK cascade; tight junction
Cell line: HEK293 cells
Purification: anti tag coimmunoprecipitation
Reference: PMID 21481793

Subunits (4):
- AMOT (angiomotin): Angiomotin
- NF2 (NF2, moesin-ezrin-radixin like (MERLIN) tumor suppressor): Merlin
- PALS1 (protein associated with LIN7 1, MAGUK p55 family member): Protein PALS1
- PATJ (PATJ crumbs cell polarity complex component): InaD-like protein
